Acetylornithine deacetylase (argE, PA5206); also called AO, Acetylornithinase, N-acetylornithinase, NAO

Organism: Pseudomonas aeruginosa PAO1
Location: Cytoplasm (Probable)
General function: Involved in zinc ion binding
Specific function: Displays a broad specificity and can also deacylate substrates such as acetylarginine, acetylhistidine or acetylglutamate semialdehyde

Metabolites
Acetic acid; Citrulline; L-Glutamate; L-Glutamic-gamma-semialdehyde; L-Ornithine; N-Acetyl-L-glutamate 5-semialdehyde; N-Acetylornithine; Ornithine; Oxoglutaric acid; Water

Gene Ontology
Component: cell part; cytoplasm; intracellular part
Function: acetylornithine deacetylase activity; binding; catalytic activity; cation binding; cobalt ion binding; hydrolase activity; hydrolase activity, acting on carbon-nitrogen (but not peptide) bonds; hydrolase activity, acting on carbon-nitrogen (but not peptide) bonds, in linear amides; ion binding; metal ion binding; metallopeptidase activity; peptidase activity; peptidase activity, acting on L-amino acid peptides; protein binding; transition metal ion binding; zinc ion binding
Process: arginine biosynthetic process; arginine metabolic process; cellular amino acid and derivative metabolic process; cellular amino acid metabolic process; cellular metabolic process; glutamine family amino acid metabolic process; macromolecule metabolic process; metabolic process; protein metabolic process; proteolysis